# Vernoflexuoside
KEGG compound C09579

## Properties
* Formula: C21H28O8
* Exact mass: 408.1784
* Mol weight: 408.44

## Classification
* Phytochemical compounds > Terpenoids > Sesquiterpenoids (C15) > Guaianolide

## Cross-references
* CAS: 57576-33-7
* PubChem: 11770
* KNApSAcK: C00003387
* NIKKAJI: J14.153D
